A compound

## Properties
* Formula: C13H14O3
* Exact mass: 218.0943
* Mol weight: 218.25

This compound is Dihydroeuparin.
KEGG compound C08744
Also called: 6-Hydroxytremetone

## Cross-references
* CAS: 6906-88-3
* PubChem: 10937
* ChEBI: 2202
* KNApSAcK: C00002399 C00033026
* J-GLOBAL: J167.366A
